NFS1 (Homo sapiens): relations recorded in KEGG
Pathway Commons derived these pairs by rule from the database's reactions. Any PMIDs belong to those reactions, and may not test the pair.

NFS1 catalyses a step that follows the step catalysed by ANPEP; CBS; CTH [PMID 10212249, 18650437, 19261609]; GCLM; GGCT [PMID 17932939, 18515354, 18650437]; GOT2; LAP3; PPCS.
NFS1 catalyses a step that precedes the step catalysed by AARS2 [PMID 10639125, 12785837, 12886008, 12947415, 12970193, 15779907 and 17 more]; ABAT; AGXT [PMID 6783036, 18650437]; BCAT2; KYNU; SCLY; TAT.